Reaction: H+ + NADPH + Octenoyl-CoA <-> NADP+ + Octanoyl-CoA (SABIO-RK)

Homo sapiens: enoyl-[acyl-carrier-protein] reductase (NADPH, B-specific) (EC 1.3.1.10), FASN (P49327). Source: Substrate recognition by the human fatty-acid synthase (PMID 16215233).
  NADPH + Octenoyl-CoA => Octanoyl-CoA + NADP+; rate law Michaelis-Menten; recombinant; pH 7, 25 °C; concentration(unknown compound) 8e-08 M, Km(NADPH) 0.0001 ± 7e-05 M, concentration(NADPH) 5e-07 to 0.0002 M, concentration(Octenoyl-CoA) 0.0001 M, kcat 0.05 ± 0.01667 s^-1, kcat/Km(NADPH) 500 ± 500 M^-1 s^-1